2-Amino-2-deoxy-D-gluconate <=> Aminosugar
KEGG reaction R04299

[Equation]
2-Amino-2-deoxy-D-gluconate <=> Aminosugar

[Compounds]
* 2-Amino-2-deoxy-D-gluconate (C03752, C6H13NO6)
* Aminosugar (C05383)
